One subsystem of OptFlux repository model iOD907, a genome-scale metabolic model of Kluyveromyces lactis NRRL Y-1140: 760 reactions and 262 genes (part 7 of 8).

- C00052 UDP-alpha-D-galactose [cytoplasmic] ⇌ C00052 UDP-alpha-D-galactose [extracellular]. T00016 4764 C9 (1.0UDP-alpha-D-galactose(CYTO)<=>1.0UDP-alpha-D-galactose(EXTR)), encoded by GRP78_KLLA0D09559g or KLLA0E15423g.
- C00052 UDP-alpha-D-galactose [extracellular] + C00015 UDP [cytoplasmic] ⇌ C00052 UDP-alpha-D-galactose [cytoplasmic] + C00015 UDP [extracellular]. T02198 C7 (1.0UDP-alpha-D-galactose(EXTR)+1.0UDP(CYTO)<=>1.0UDP-alpha-D-galactose(CYTO)+1.0UDP(EXTR)), encoded by KLLA0D12848g.
- C00015 UDP [extracellular] ⇌ C00015 UDP [cytoplasmic]. T01918 100 C7 (1.0UDP(EXTR)<=>1.0UDP(CYTO)), encoded by KLLA0F15862g.
- C00029 UDP-glucose [extracellular] + C00015 UDP [cytoplasmic] ⇌ C00029 UDP-glucose [cytoplasmic] + C00015 UDP [extracellular]. T02199 C7 (1.0UDP-glucose(EXTR)+1.0UDP(CYTO)<=>1.0UDP-glucose(CYTO)+1.0UDP(EXTR)), encoded by KLLA0D12848g.
- C00075 UTP [cytoplasmic] + C00015 UDP [mitochondrial] ⇌ C00075 UTP [mitochondrial] + C00015 UDP [cytoplasmic]. T01191 C4 (1.0UTP(CYTO)+1.0UDP(MITO)<=>1.0UTP(MITO)+1.0UDP(CYTO)), encoded by KLLA0B12826g or KLLA0D14036g or KLLA0E02817g or KLLA0E09703g or KLLA0F04697g.
- C00170 5'-Methylthioadenosine [extracellular] ⇌ C00170 5'-Methylthioadenosine [cytoplasmic]. T01918 350 C7 (1.05'-Methylthioadenosine(EXTR)<=>1.05'-Methylthioadenosine(CYTO)), encoded by KLLA0F15862g.
- C00387 Guanosine [extracellular] ⇌ C00387 Guanosine [cytoplasmic]. T01918 336 C7 (1.0Guanosine(EXTR)<=>1.0Guanosine(CYTO)), encoded by KLLA0F15862g.
- C00214 Thymidine [extracellular] ⇌ C00214 Thymidine [cytoplasmic]. T01918 50 C7 (1.0Thymidine(EXTR)<=>1.0Thymidine(CYTO)), encoded by KLLA0F15862g.
- C00526 Deoxyuridine [extracellular] ⇌ C00526 Deoxyuridine [cytoplasmic]. T01918 54 C7 (1.0Deoxyuridine(EXTR)<=>1.0Deoxyuridine(CYTO)), encoded by KLLA0F15862g.
- C00944 3-Dehydroquinate [extracellular] ⇌ C00944 3-Dehydroquinate [cytoplasmic]. T00821 184 C7 (1.03-Dehydroquinate(EXTR)<=>1.03-Dehydroquinate(CYTO)), encoded by GRP78_KLLA0D09559g or KLLA0E01167g or KLLA0E15423g.
- C00330 Deoxyguanosine [extracellular] ⇌ C00330 Deoxyguanosine [cytoplasmic]. T01918 26 C7 (1.0Deoxyguanosine(EXTR)<=>1.0Deoxyguanosine(CYTO)), encoded by KLLA0F15862g.
- C00294 Inosine [extracellular] ⇌ C00294 Inosine [cytoplasmic]. T01918 265 C7 (1.0Inosine(EXTR)<=>1.0Inosine(CYTO)), encoded by KLLA0F15862g.
- C00881 Deoxycytidine [extracellular] ⇌ C00881 Deoxycytidine [cytoplasmic]. T01918 263 C7 (1.0Deoxycytidine(EXTR)<=>1.0Deoxycytidine(CYTO)), encoded by KLLA0F15862g.
- C00407 L-Isoleucine [extracellular] ⇌ C00407 L-Isoleucine [cytoplasmic]. T00743 C7 (1.0L-Isoleucine(EXTR)<=>1.0L-Isoleucine(CYTO)), encoded by KLLA0C07040g.
- C00522 (R)-Pantoate [extracellular] → C00522 (R)-Pantoate [cytoplasmic]. T00821 376 C7 (1.0(R)-Pantoate(EXTR)=>1.0(R)-Pantoate(CYTO)), encoded by GRP78_KLLA0D09559g or KLLA0E01167g or KLLA0E15423g.
- C00158 Citrate [mitochondrial] → C00158 Citrate [cytoplasmic]. T00120 4036 C4 (1.0Citrate(MITO)=>1.0Citrate(CYTO)), encoded by KLLA0F15325g.
- C00021 S-Adenosyl-L-homocysteine [extracellular] ⇌ C00021 S-Adenosyl-L-homocysteine [cytoplasmic]. T01918 286 C7 (1.0S-Adenosyl-L-homocysteine(EXTR)<=>1.0S-Adenosyl-L-homocysteine(CYTO)), encoded by KLLA0F15862g.
- C00016 FAD [extracellular] → C00016 FAD [cytoplasmic]. T00047 C7 (1.0FAD(EXTR)=>1.0FAD(CYTO)), encoded by GRP78_KLLA0D09559g or KLLA0A03355g or KLLA0B01914g or KLLA0B12826g or KLLA0D04950g or KLLA0D07073g or KLLA0D15015g or KLLA0E02817g or KLLA0E08911g or KLLA0E15423g or KLLA0F04697g.
- C05946 D-4-Hydroxy-2-oxoglutarate [mitochondrial] → C05946 D-4-Hydroxy-2-oxoglutarate [cytoplasmic]. T00120 4075 C4 (1.0D-4-Hydroxy-2-oxoglutarate(MITO)=>1.0D-4-Hydroxy-2-oxoglutarate(CYTO)), encoded by KLLA0F15325g.
- C05946 D-4-Hydroxy-2-oxoglutarate [cytoplasmic] ⇌ C05946 D-4-Hydroxy-2-oxoglutarate [extracellular]. T00016 4075 C9 (1.0D-4-Hydroxy-2-oxoglutarate(CYTO)<=>1.0D-4-Hydroxy-2-oxoglutarate(EXTR)), encoded by GRP78_KLLA0D09559g or KLLA0E15423g.
- C05946 D-4-Hydroxy-2-oxoglutarate [mitochondrial] ⇌ C05946 D-4-Hydroxy-2-oxoglutarate [cytoplasmic]. T00016 4075 C4 (1.0D-4-Hydroxy-2-oxoglutarate(MITO)<=>1.0D-4-Hydroxy-2-oxoglutarate(CYTO)), encoded by KLLA0E15423g.
- C00233 4-Methyl-2-oxopentanoate [mitochondrial] → C00233 4-Methyl-2-oxopentanoate [cytoplasmic]. T00120 2092 C4 (1.04-Methyl-2-oxopentanoate(MITO)=>1.04-Methyl-2-oxopentanoate(CYTO)), encoded by KLLA0F15325g.
- C01137 S-Adenosylmethioninamine [extracellular] ⇌ C01137 S-Adenosylmethioninamine [cytoplasmic]. T01918 275 C7 (1.0S-Adenosylmethioninamine(EXTR)<=>1.0S-Adenosylmethioninamine(CYTO)), encoded by KLLA0F15862g.
- C01161 3,4-Dihydroxyphenylacetate [extracellular] ⇌ C01161 3,4-Dihydroxyphenylacetate [cytoplasmic]. T00821 423 C7 (1.03,4-Dihydroxyphenylacetate(EXTR)<=>1.03,4-Dihydroxyphenylacetate(CYTO)), encoded by GRP78_KLLA0D09559g or KLLA0E01167g or KLLA0E15423g.
- C01161 3,4-Dihydroxyphenylacetate [cytoplasmic] ⇌ C01161 3,4-Dihydroxyphenylacetate [mitochondrial]. T00821 423 C4 (1.03,4-Dihydroxyphenylacetate(CYTO)<=>1.03,4-Dihydroxyphenylacetate(MITO)), encoded by KLLA0E15423g.
- C01161 3,4-Dihydroxyphenylacetate [mitochondrial] → C01161 3,4-Dihydroxyphenylacetate [cytoplasmic]. T00120 4170 C4 (1.03,4-Dihydroxyphenylacetate(MITO)=>1.03,4-Dihydroxyphenylacetate(CYTO)), encoded by KLLA0F15325g.
- C00418 (R)-Mevalonate [extracellular] ⇌ C00418 (R)-Mevalonate [cytoplasmic]. T00821 406 C7 (1.0(R)-Mevalonate(EXTR)<=>1.0(R)-Mevalonate(CYTO)), encoded by GRP78_KLLA0D09559g or KLLA0E01167g or KLLA0E15423g.
- C00450 (S)-2,3,4,5-Tetrahydropyridine-2-carboxylate [extracellular] ⇌ C00450 (S)-2,3,4,5-Tetrahydropyridine-2-carboxylate [cytoplasmic]. T00821 42 C7 (1.0(S)-2,3,4,5-Tetrahydropyridine-2-carboxylate(EXTR)<=>1.0(S)-2,3,4,5-Tetrahydropyridine-2-carboxylate(CYTO)), encoded by GRP78_KLLA0D09559g or KLLA0E01167g or KLLA0E15423g.
- C02637 3-Dehydroshikimate [extracellular] ⇌ C02637 3-Dehydroshikimate [cytoplasmic]. T00821 522 C7 (1.03-Dehydroshikimate(EXTR)<=>1.03-Dehydroshikimate(CYTO)), encoded by GRP78_KLLA0D09559g or KLLA0E01167g or KLLA0E15423g.
- C03912 (S)-1-Pyrroline-5-carboxylate [extracellular] ⇌ C03912 (S)-1-Pyrroline-5-carboxylate [cytoplasmic]. T00821 49 C7 (1.0(S)-1-Pyrroline-5-carboxylate(EXTR)<=>1.0(S)-1-Pyrroline-5-carboxylate(CYTO)), encoded by GRP78_KLLA0D09559g or KLLA0E01167g or KLLA0E15423g.
- C00499 Allantoate [extracellular] ⇌ C00499 Allantoate [cytoplasmic]. T00821 516 C7 (1.0Allantoate(EXTR)<=>1.0Allantoate(CYTO)), encoded by GRP78_KLLA0D09559g or KLLA0E01167g or KLLA0E15423g.
- C05572 4-Oxoglutaramate [cytoplasmic] ⇌ C05572 4-Oxoglutaramate [extracellular]. T00016 648 C9 (1.04-Oxoglutaramate(CYTO)<=>1.04-Oxoglutaramate(EXTR)), encoded by GRP78_KLLA0D09559g or KLLA0E15423g.
- C00254 Prephenate [cytoplasmic] ⇌ C00254 Prephenate [extracellular]. T00016 571 C9 (1.0Prephenate(CYTO)<=>1.0Prephenate(EXTR)), encoded by GRP78_KLLA0D09559g or KLLA0E15423g.
- C01762 Xanthosine [extracellular] ⇌ C01762 Xanthosine [cytoplasmic]. T01918 185 C7 (1.0Xanthosine(EXTR)<=>1.0Xanthosine(CYTO)), encoded by KLLA0F15862g.
- C16633 5-Fluorouridine [extracellular] ⇌ C16633 5-Fluorouridine [cytoplasmic]. T01918 190 C7 (1.05-Fluorouridine(EXTR)<=>1.05-Fluorouridine(CYTO)), encoded by KLLA0F15862g.
- C00224_Adenylyl sulfate_C10H14N5O10PS [extracellular] ⇌ C00224_Adenylyl sulfate_C10H14N5O10PS [cytoplasmic]. T01918 178 C7 (1.0Adenylylsulfate(EXTR)<=>1.0Adenylylsulfate(CYTO)), encoded by KLLA0F15862g.
- C00882 Dephospho-CoA [extracellular] ⇌ C00882 Dephospho-CoA [cytoplasmic]. T01918 181 C7 (1.0Dephospho-CoA(EXTR)<=>1.0Dephospho-CoA(CYTO)), encoded by KLLA0F15862g.
- C00299 Uridine [extracellular] ⇌ C00299 Uridine [cytoplasmic]. T01918 229 C7 (1.0Uridine(EXTR)<=>1.0Uridine(CYTO)), encoded by KLLA0F15862g.
- C00054_Adenosine 3',5'-bisphosphate_C10H15N5O10P2 [extracellular] ⇌ C00054_Adenosine 3',5'-bisphosphate_C10H15N5O10P2 [cytoplasmic]. T01918 21 C7 (1.0Adenosine3',5'-bisphosphate(EXTR)<=>1.0Adenosine3',5'-bisphosphate(CYTO)), encoded by KLLA0F15862g.
- C05512 Deoxyinosine [extracellular] ⇌ C05512 Deoxyinosine [cytoplasmic]. T01918 12 C7 (1.0Deoxyinosine(EXTR)<=>1.0Deoxyinosine(CYTO)), encoded by KLLA0F15862g.
- C00063 CTP [extracellular] ⇌ C00063 CTP [cytoplasmic]. T01918 129 C7 (1.0CTP(EXTR)<=>1.0CTP(CYTO)), encoded by KLLA0F15862g.
- C00112 CDP [cytoplasmic] + C00063 CTP [extracellular] ⇌ C00112 CDP [extracellular] + C00063 CTP [cytoplasmic]. T01190 C9 (1.0CDP(CYTO)+1.0CTP(EXTR)<=>1.0CDP(EXTR)+1.0CTP(CYTO)), encoded by KLLA0B12826g or KLLA0E02817g or KLLA0E09703g or KLLA0F04697g.
- C00112 CDP [mitochondrial] + C00063 CTP [cytoplasmic] ⇌ C00112 CDP [cytoplasmic] + C00063 CTP [mitochondrial]. T01190 C4 (1.0CDP(MITO)+1.0CTP(CYTO)<=>1.0CDP(CYTO)+1.0CTP(MITO)), encoded by KLLA0B12826g or KLLA0D14036g or KLLA0E02817g or KLLA0E09703g or KLLA0F04697g.
- C00112 CDP [extracellular] ⇌ C00112 CDP [cytoplasmic]. T01918 124 C7 (1.0CDP(EXTR)<=>1.0CDP(CYTO)), encoded by KLLA0F15862g.
- C11355 4-Amino-4-deoxychorismate [cytoplasmic] ⇌ C11355 4-Amino-4-deoxychorismate [extracellular]. T00016 563 C9 (1.04-Amino-4-deoxychorismate(CYTO)<=>1.04-Amino-4-deoxychorismate(EXTR)), encoded by GRP78_KLLA0D09559g or KLLA0E15423g.
- C00475 Cytidine [extracellular] ⇌ C00475 Cytidine [cytoplasmic]. T01918 151 C7 (1.0Cytidine(EXTR)<=>1.0Cytidine(CYTO)), encoded by KLLA0F15862g.
- C00055 CMP [extracellular] ⇌ C00055 CMP [cytoplasmic]. T01918 131 C7 (1.0CMP(EXTR)<=>1.0CMP(CYTO)), encoded by KLLA0F15862g.
- C04425 S-Adenosyl-4-methylthio-2-oxobutanoate [cytoplasmic] ⇌ C04425 S-Adenosyl-4-methylthio-2-oxobutanoate [extracellular]. T00016 4786 C9 (1.0S-Adenosyl-4-methylthio-2-oxobutanoate(CYTO)<=>1.0S-Adenosyl-4-methylthio-2-oxobutanoate(EXTR)), encoded by GRP78_KLLA0D09559g.
- C00588_Choline phosphate_C5H15NO4P [cytoplasmic] ⇌ C00588_Choline phosphate_C5H15NO4P [extracellular]. T00016 4424 C9 (1.0Cholinephosphate(CYTO)<=>1.0Cholinephosphate(EXTR)), encoded by GRP78_KLLA0D09559g or KLLA0E24157g.
- C00307 CDP-choline [cytoplasmic] ⇌ C00307 CDP-choline [extracellular]. T00016 4410 C9 (1.0CDP-choline(CYTO)<=>1.0CDP-choline(EXTR)), encoded by GRP78_KLLA0D09559g or KLLA0E24157g.
- C00670 sn-glycero-3-Phosphocholine [cytoplasmic] ⇌ C00670 sn-glycero-3-Phosphocholine [extracellular]. T00016 4406 C9 (1.0sn-glycero-3-Phosphocholine(CYTO)<=>1.0sn-glycero-3-Phosphocholine(EXTR)), encoded by GRP78_KLLA0D09559g or KLLA0E24157g.
- C00346_Ethanolamine phosphate_C2H8NO4P [cytoplasmic] → C00346_Ethanolamine phosphate_C2H8NO4P [extracellular]. T03209 C7 (1.0Ethanolaminephosphate(CYTO)=>1.0Ethanolaminephosphate(EXTR)), no gene assigned.
- C03564 1-Pyrroline-2-carboxylate [extracellular] ⇌ C03564 1-Pyrroline-2-carboxylate [cytoplasmic]. T00821 165 C7 (1.01-Pyrroline-2-carboxylate(EXTR)<=>1.01-Pyrroline-2-carboxylate(CYTO)), encoded by GRP78_KLLA0D09559g or KLLA0E01167g or KLLA0E15423g.
- C03912 (S)-1-Pyrroline-5-carboxylate [mitochondrial] → C03912 (S)-1-Pyrroline-5-carboxylate [cytoplasmic]. T00120 194 C4 (1.0(S)-1-Pyrroline-5-carboxylate(MITO)=>1.0(S)-1-Pyrroline-5-carboxylate(CYTO)), encoded by KLLA0F15325g.
- C00258 D-Glycerate [cytoplasmic] ⇌ C00258 D-Glycerate [extracellular]. T00016 3491 C9 (1.0D-Glycerate(CYTO)<=>1.0D-Glycerate(EXTR)), encoded by GRP78_KLLA0D09559g or KLLA0E15423g.
- C05422 Dehydroascorbate [cytoplasmic] ⇌ C05422 Dehydroascorbate [extracellular]. T00016 3455 C9 (1.0Dehydroascorbate(CYTO)<=>1.0Dehydroascorbate(EXTR)), encoded by GRP78_KLLA0D09559g or KLLA0E15423g.
- C01259 3-Hydroxy-N6,N6,N6-trimethyl-L-lysine [cytoplasmic] ⇌ C01259 3-Hydroxy-N6,N6,N6-trimethyl-L-lysine [extracellular]. T00016 3160 C9 (1.03-Hydroxy-N6,N6,N6-trimethyl-L-lysine(CYTO)<=>1.03-Hydroxy-N6,N6,N6-trimethyl-L-lysine(EXTR)), encoded by GRP78_KLLA0D09559g or KLLA0E24157g.
- C04494_Guanosine 3'-diphosphate 5'-triphosphate_C10H18N5O20P5 [extracellular] ⇌ C04494_Guanosine 3'-diphosphate 5'-triphosphate_C10H18N5O20P5 [cytoplasmic]. T01918 88 C7 (1.0Guanosine3'-diphosphate5'-triphosphate(EXTR)<=>1.0Guanosine3'-diphosphate5'-triphosphate(CYTO)), encoded by KLLA0F15862g.
- C00559 Deoxyadenosine [extracellular] ⇌ C00559 Deoxyadenosine [cytoplasmic]. T01918 9 C7 (1.0Deoxyadenosine(EXTR)<=>1.0Deoxyadenosine(CYTO)), encoded by KLLA0F15862g.
- C00035 GDP [extracellular] ⇌ C00035 GDP [cytoplasmic]. T01918 90 C7 (1.0GDP(EXTR)<=>1.0GDP(CYTO)), encoded by KLLA0F15862g.
- C00044 GTP [mitochondrial] + C00035 GDP [cytoplasmic] ⇌ C00044 GTP [cytoplasmic] + C00035 GDP [mitochondrial]. T01304 C4 (1.0GTP(MITO)+1.0GDP(CYTO)<=>1.0GTP(CYTO)+1.0GDP(MITO)), encoded by KLLA0D04950g or KLLA0D07073g.
- C00044 GTP [cytoplasmic] ⇌ C00044 GTP [mitochondrial]. T01918 85 C4 (1.0GTP(CYTO)<=>1.0GTP(MITO)), encoded by KLLA0E15423g.
- C00044 GTP [mitochondrial] → C00044 GTP [cytoplasmic]. T00120 1393 C4 (1.0GTP(MITO)=>1.0GTP(CYTO)), encoded by KLLA0F15325g.
- C00044 GTP [extracellular] ⇌ C00044 GTP [cytoplasmic]. T01918 85 C9 (1.0GTP(EXTR)<=>1.0GTP(CYTO)), encoded by GRP78_KLLA0D09559g or KLLA0E15423g or KLLA0F15862g.
- C03150 Nicotinamide-beta-riboside [extracellular] ⇌ C03150 Nicotinamide-beta-riboside [cytoplasmic]. T01918 98 C7 (1.0Nicotinamide-beta-riboside(EXTR)<=>1.0Nicotinamide-beta-riboside(CYTO)), encoded by KLLA0F15862g.
- C05841_Nicotinate D-ribonucleoside_C11H14NO6 [extracellular] ⇌ C05841_Nicotinate D-ribonucleoside_C11H14NO6 [cytoplasmic]. T01918 99 C7 (1.0NicotinateD-ribonucleoside(EXTR)<=>1.0NicotinateD-ribonucleoside(CYTO)), encoded by KLLA0F15862g.
- C02504 alpha-Isopropylmalate [mitochondrial] → C02504 alpha-Isopropylmalate [cytoplasmic]. T00120 1574 C4 (1.0alpha-Isopropylmalate(MITO)=>1.0alpha-Isopropylmalate(CYTO)), encoded by KLLA0F15325g.
- C01251 (R)-2-Hydroxybutane-1,2,4-tricarboxylate [cytoplasmic] ⇌ C01251 (R)-2-Hydroxybutane-1,2,4-tricarboxylate [extracellular]. T00016 4029 C9 (1.0(R)-2-Hydroxybutane-1,2,4-tricarboxylate(CYTO)<=>1.0(R)-2-Hydroxybutane-1,2,4-tricarboxylate(EXTR)), encoded by GRP78_KLLA0D09559g or KLLA0E15423g.
- C00025 L-Glutamate [mitochondrial] → C00025 L-Glutamate [cytoplasmic]. T00120 3238 C4 (1.0L-Glutamate(MITO)=>1.0L-Glutamate(CYTO)), encoded by KLLA0F15325g.
- C00019 S-Adenosyl-L-methionine [mitochondrial] → C00019 S-Adenosyl-L-methionine [cytoplasmic]. T00120 3362 C4 (1.0S-Adenosyl-L-methionine(MITO)=>1.0S-Adenosyl-L-methionine(CYTO)), encoded by KLLA0F15325g.
- C00013 Diphosphate [extracellular] → C00013 Diphosphate [cytoplasmic]. T00016 3884 C9 (1.0Diphosphate(EXTR)=>1.0Diphosphate(CYTO)), encoded by GRP78_KLLA0D09559g.
- C00049 L-Aspartate [mitochondrial] → C00049 L-Aspartate [cytoplasmic]. T00120 2938 C4 (1.0L-Aspartate(MITO)=>1.0L-Aspartate(CYTO)), encoded by KLLA0F15325g.
- C00001 H2O [extracellular] ⇌ C00001 H2O [cytoplasmic]. T00075 C7 (1.0H2O(EXTR)<=>1.0H2O(CYTO)), encoded by KLLA0B10010g or KLLA0D15312g.
- C01241 Phosphatidyl-N-methylethanolamine [cytoplasmic] + C00002 ATP [cytoplasmic] + C00001 H2O [cytoplasmic] → C01241 Phosphatidyl-N-methylethanolamine [extracellular] + C00009 Orthophosphate [cytoplasmic] + C00008 ADP [cytoplasmic]. T02790 2273 0 0 0 0 C7 (1.0Phosphatidyl-N-methylethanolamine(CYTO)+1.0ATP(CYTO)+1.0H2O(CYTO)=>1.0Phosphatidyl-N-methylethanolamine(EXTR)+1.0Orthophosphate(CYTO)+1.0ADP(CYTO)), encoded by DNF3_KLULA_DRS2_KLLA0E01651g or DRS2_KLULA_KLLA0A04015g or KLLA0D04059g or NEO1_KLULA_ALA2_KLLA0C08393g or SPF1_KLULA_KLLA0E22265g or STE6_KLULA_KLLA0B14256g or YBT1_KLULA_KLLA0E00529g or YCF1_KLULA_KLLA0F20075g or YPK9_KLULA_KLLA0B08217g.
- C01241 Phosphatidyl-N-methylethanolamine [extracellular] + C00002 ATP [cytoplasmic] + C00001 H2O [cytoplasmic] → C01241 Phosphatidyl-N-methylethanolamine [cytoplasmic] + C00009 Orthophosphate [cytoplasmic] + C00008 ADP [cytoplasmic]. T02993 13 0 0 0 0 C7 (1.0Phosphatidyl-N-methylethanolamine(EXTR)+1.0ATP(CYTO)+1.0H2O(CYTO)=>1.0Phosphatidyl-N-methylethanolamine(CYTO)+1.0Orthophosphate(CYTO)+1.0ADP(CYTO)), encoded by DNF1_KLULA_DNF2_KLLA0C17644g or DNF3_KLULA_DRS2_KLLA0E01651g or DRS2_KLULA_KLLA0A04015g or NEO1_KLULA_ALA2_KLLA0C08393g.
- C02686 Galactosylceramide [cytoplasmic] + C00002 ATP [cytoplasmic] + C00001 H2O [cytoplasmic] → C02686 Galactosylceramide [extracellular] + C00009 Orthophosphate [cytoplasmic] + C00008 ADP [cytoplasmic]. T02790 900 0 0 0 0 C7 (1.0Galactosylceramide(CYTO)+1.0ATP(CYTO)+1.0H2O(CYTO)=>1.0Galactosylceramide(EXTR)+1.0Orthophosphate(CYTO)+1.0ADP(CYTO)), encoded by DNF3_KLULA_DRS2_KLLA0E01651g or DRS2_KLULA_KLLA0A04015g or NEO1_KLULA_ALA2_KLLA0C08393g or SPF1_KLULA_KLLA0E22265g or YPK9_KLULA_KLLA0B08217g.
- C00163 Propanoate [cytoplasmic] + C00002 ATP [cytoplasmic] + C00001 H2O [cytoplasmic] → C00163 Propanoate [extracellular] + C00009 Orthophosphate [cytoplasmic] + C00008 ADP [cytoplasmic]. T02790 874 0 0 0 0 C7 (1.0Propanoate(CYTO)+1.0ATP(CYTO)+1.0H2O(CYTO)=>1.0Propanoate(EXTR)+1.0Orthophosphate(CYTO)+1.0ADP(CYTO)), encoded by DNF3_KLULA_DRS2_KLLA0E01651g or DRS2_KLULA_KLLA0A04015g or KLLA0D03476g or KLLA0F21692g or NEO1_KLULA_ALA2_KLLA0C08393g or SPF1_KLULA_KLLA0E22265g or YPK9_KLULA_KLLA0B08217g.
- C00246_Butanoic acid_C4H8O2 [cytoplasmic] + C00002 ATP [cytoplasmic] + C00001 H2O [cytoplasmic] → C00246_Butanoic acid_C4H8O2 [extracellular] + C00009 Orthophosphate [cytoplasmic] + C00008 ADP [cytoplasmic]. T02790 873 0 0 0 0 C7 (1.0Butanoicacid(CYTO)+1.0ATP(CYTO)+1.0H2O(CYTO)=>1.0Butanoicacid(EXTR)+1.0Orthophosphate(CYTO)+1.0ADP(CYTO)), encoded by DNF3_KLULA_DRS2_KLLA0E01651g or DRS2_KLULA_KLLA0A04015g or NEO1_KLULA_ALA2_KLLA0C08393g or SPF1_KLULA_KLLA0E22265g or YPK9_KLULA_KLLA0B08217g.
- C00448_trans,trans-Farnesyl diphosphate_C15H28O7P2 [cytoplasmic] + C00002 ATP [cytoplasmic] + C00001 H2O [cytoplasmic] → C00448_trans,trans-Farnesyl diphosphate_C15H28O7P2 [extracellular] + C00009 Orthophosphate [cytoplasmic] + C00008 ADP [cytoplasmic]. T02790 2817 0 0 0 0 C7 (1.0trans,trans-Farnesyldiphosphate(CYTO)+1.0ATP(CYTO)+1.0H2O(CYTO)=>1.0trans,trans-Farnesyldiphosphate(EXTR)+1.0Orthophosphate(CYTO)+1.0ADP(CYTO)), encoded by DNF3_KLULA_DRS2_KLLA0E01651g or DRS2_KLULA_KLLA0A04015g or NEO1_KLULA_ALA2_KLLA0C08393g or SPF1_KLULA_KLLA0E22265g or YPK9_KLULA_KLLA0B08217g.
- C00187 Cholesterol [cytoplasmic] + C00002 ATP [cytoplasmic] + C00001 H2O [cytoplasmic] → C00187 Cholesterol [extracellular] + C00009 Orthophosphate [cytoplasmic] + C00008 ADP [cytoplasmic]. T02790 2737 0 0 0 0 C7 (1.0Cholesterol(CYTO)+1.0ATP(CYTO)+1.0H2O(CYTO)=>1.0Cholesterol(EXTR)+1.0Orthophosphate(CYTO)+1.0ADP(CYTO)), encoded by DNF3_KLULA_DRS2_KLLA0E01651g or DRS2_KLULA_KLLA0A04015g or NEO1_KLULA_ALA2_KLLA0C08393g or SPF1_KLULA_KLLA0E22265g or YPK9_KLULA_KLLA0B08217g.
- C00002 ATP [cytoplasmic] + C03078 4-Guanidinobutanamide [cytoplasmic] + C00001 H2O [cytoplasmic] → C00009 Orthophosphate [cytoplasmic] + C00008 ADP [cytoplasmic] + C03078 4-Guanidinobutanamide [extracellular]. T02790 2683 0 0 0 0 C7 (1.0ATP(CYTO)+1.04-Guanidinobutanamide(CYTO)+1.0H2O(CYTO)=>1.0Orthophosphate(CYTO)+1.0ADP(CYTO)+1.04-Guanidinobutanamide(EXTR)), encoded by DNF3_KLULA_DRS2_KLLA0E01651g or DRS2_KLULA_KLLA0A04015g or NEO1_KLULA_ALA2_KLLA0C08393g or SPF1_KLULA_KLLA0E22265g or YPK9_KLULA_KLLA0B08217g.
- C02934 3-Dehydrosphinganine [cytoplasmic] + C00002 ATP [cytoplasmic] + C00001 H2O [cytoplasmic] → C02934 3-Dehydrosphinganine [extracellular] + C00009 Orthophosphate [cytoplasmic] + C00008 ADP [cytoplasmic]. T02790 2005 0 0 0 0 C7 (1.03-Dehydrosphinganine(CYTO)+1.0ATP(CYTO)+1.0H2O(CYTO)=>1.03-Dehydrosphinganine(EXTR)+1.0Orthophosphate(CYTO)+1.0ADP(CYTO)), encoded by DNF3_KLULA_DRS2_KLLA0E01651g or DRS2_KLULA_KLLA0A04015g or NEO1_KLULA_ALA2_KLLA0C08393g or SPF1_KLULA_KLLA0E22265g or YPK9_KLULA_KLLA0B08217g.
- C00836 Sphinganine [cytoplasmic] + C00002 ATP [cytoplasmic] + C00001 H2O [cytoplasmic] → C00836 Sphinganine [extracellular] + C00009 Orthophosphate [cytoplasmic] + C00008 ADP [cytoplasmic]. T02790 2007 0 0 0 0 C7 (1.0Sphinganine(CYTO)+1.0ATP(CYTO)+1.0H2O(CYTO)=>1.0Sphinganine(EXTR)+1.0Orthophosphate(CYTO)+1.0ADP(CYTO)), encoded by DNF3_KLULA_DRS2_KLLA0E01651g or DRS2_KLULA_KLLA0A04015g or NEO1_KLULA_ALA2_KLLA0C08393g or SPF1_KLULA_KLLA0E22265g or YPK9_KLULA_KLLA0B08217g.
- C00836 Sphinganine [cytoplasmic] ⇌ C00836 Sphinganine [extracellular]. T03187 C7 (1.0Sphinganine(CYTO)<=>1.0Sphinganine(EXTR)), encoded by KLLA0F00264g or KLLA0F16082g.
- C00195 N-Acylsphingosine [cytoplasmic] + C00002 ATP [cytoplasmic] + C00001 H2O [cytoplasmic] → C00195 N-Acylsphingosine [extracellular] + C00009 Orthophosphate [cytoplasmic] + C00008 ADP [cytoplasmic]. T02790 701 0 0 0 0 C7 (1.0N-Acylsphingosine(CYTO)+1.0ATP(CYTO)+1.0H2O(CYTO)=>1.0N-Acylsphingosine(EXTR)+1.0Orthophosphate(CYTO)+1.0ADP(CYTO)), encoded by DNF3_KLULA_DRS2_KLLA0E01651g or DRS2_KLULA_KLLA0A04015g or NEO1_KLULA_ALA2_KLLA0C08393g or SPF1_KLULA_KLLA0E22265g or YPK9_KLULA_KLLA0B08217g.
- C01120_Sphinganine 1-phosphate_C18H40NO5P [cytoplasmic] + C00002 ATP [cytoplasmic] + C00001 H2O [cytoplasmic] → C01120_Sphinganine 1-phosphate_C18H40NO5P [extracellular] + C00009 Orthophosphate [cytoplasmic] + C00008 ADP [cytoplasmic]. T02790 677 0 0 0 0 C7 (1.0Sphinganine1-phosphate(CYTO)+1.0ATP(CYTO)+1.0H2O(CYTO)=>1.0Sphinganine1-phosphate(EXTR)+1.0Orthophosphate(CYTO)+1.0ADP(CYTO)), encoded by DNF3_KLULA_DRS2_KLLA0E01651g or DRS2_KLULA_KLLA0A04015g or NEO1_KLULA_ALA2_KLLA0C08393g or SPF1_KLULA_KLLA0E22265g or YPK9_KLULA_KLLA0B08217g.
- C06001 (S)-3-Hydroxyisobutyrate [cytoplasmic] + C00002 ATP [cytoplasmic] + C00001 H2O [cytoplasmic] → C06001 (S)-3-Hydroxyisobutyrate [extracellular] + C00009 Orthophosphate [cytoplasmic] + C00008 ADP [cytoplasmic]. T02790 62 0 0 0 0 C7 (1.0(S)-3-Hydroxyisobutyrate(CYTO)+1.0ATP(CYTO)+1.0H2O(CYTO)=>1.0(S)-3-Hydroxyisobutyrate(EXTR)+1.0Orthophosphate(CYTO)+1.0ADP(CYTO)), encoded by DNF3_KLULA_DRS2_KLLA0E01651g or DRS2_KLULA_KLLA0A04015g or NEO1_KLULA_ALA2_KLLA0C08393g or SPF1_KLULA_KLLA0E22265g or YPK9_KLULA_KLLA0B08217g.
- C06001 (S)-3-Hydroxyisobutyrate [extracellular] ⇌ C06001 (S)-3-Hydroxyisobutyrate [cytoplasmic]. T00821 98 C7 (1.0(S)-3-Hydroxyisobutyrate(EXTR)<=>1.0(S)-3-Hydroxyisobutyrate(CYTO)), encoded by GRP78_KLLA0D09559g or KLLA0E01167g or KLLA0E15423g.
- C01037 7,8-Diaminononanoate [cytoplasmic] + C00002 ATP [cytoplasmic] + C00001 H2O [cytoplasmic] → C01037 7,8-Diaminononanoate [extracellular] + C00009 Orthophosphate [cytoplasmic] + C00008 ADP [cytoplasmic]. T02790 1899 0 0 0 0 C7 (1.07,8-Diaminononanoate(CYTO)+1.0ATP(CYTO)+1.0H2O(CYTO)=>1.07,8-Diaminononanoate(EXTR)+1.0Orthophosphate(CYTO)+1.0ADP(CYTO)), encoded by DNF3_KLULA_DRS2_KLLA0E01651g or DRS2_KLULA_KLLA0A04015g or NEO1_KLULA_ALA2_KLLA0C08393g or SPF1_KLULA_KLLA0E22265g or YPK9_KLULA_KLLA0B08217g.
- C01037 7,8-Diaminononanoate [cytoplasmic] ⇌ C01037 7,8-Diaminononanoate [extracellular]. T00016 2217 C9 (1.07,8-Diaminononanoate(CYTO)<=>1.07,8-Diaminononanoate(EXTR)), encoded by GRP78_KLLA0D09559g or KLLA0E15423g.
- C04549_1-Phosphatidyl-1D-myo-inositol 3-phosphate_C11H18O16P2R2 [cytoplasmic] + C00002 ATP [cytoplasmic] + C00001 H2O [cytoplasmic] → C04549_1-Phosphatidyl-1D-myo-inositol 3-phosphate_C11H18O16P2R2 [extracellular] + C00009 Orthophosphate [cytoplasmic] + C00008 ADP [cytoplasmic]. T02790 1911 0 0 0 0 C7 (1.01-Phosphatidyl-1D-myo-inositol3-phosphate(CYTO)+1.0ATP(CYTO)+1.0H2O(CYTO)=>1.01-Phosphatidyl-1D-myo-inositol3-phosphate(EXTR)+1.0Orthophosphate(CYTO)+1.0ADP(CYTO)), encoded by DNF3_KLULA_DRS2_KLLA0E01651g or DRS2_KLULA_KLLA0A04015g or NEO1_KLULA_ALA2_KLLA0C08393g or SPF1_KLULA_KLLA0E22265g or YPK9_KLULA_KLLA0B08217g.
- C00319 Sphingosine [cytoplasmic] + C00002 ATP [cytoplasmic] + C00001 H2O [cytoplasmic] → C00319 Sphingosine [extracellular] + C00009 Orthophosphate [cytoplasmic] + C00008 ADP [cytoplasmic]. T02790 190 0 0 0 0 C7 (1.0Sphingosine(CYTO)+1.0ATP(CYTO)+1.0H2O(CYTO)=>1.0Sphingosine(EXTR)+1.0Orthophosphate(CYTO)+1.0ADP(CYTO)), encoded by DNF3_KLULA_DRS2_KLLA0E01651g or DRS2_KLULA_KLLA0A04015g or NEO1_KLULA_ALA2_KLLA0C08393g or SPF1_KLULA_KLLA0E22265g or YPK9_KLULA_KLLA0B08217g.
- C00319 Sphingosine [cytoplasmic] ⇌ C00319 Sphingosine [extracellular]. T03189 C7 (1.0Sphingosine(CYTO)<=>1.0Sphingosine(EXTR)), encoded by KLLA0F00264g or KLLA0F16082g.
- C00370 Sterol [cytoplasmic] + C00002 ATP [cytoplasmic] + C00001 H2O [cytoplasmic] → C00370 Sterol [extracellular] + C00009 Orthophosphate [cytoplasmic] + C00008 ADP [cytoplasmic]. T02790 1931 0 0 0 0 C7 (1.0Sterol(CYTO)+1.0ATP(CYTO)+1.0H2O(CYTO)=>1.0Sterol(EXTR)+1.0Orthophosphate(CYTO)+1.0ADP(CYTO)), encoded by DNF3_KLULA_DRS2_KLLA0E01651g or DRS2_KLULA_KLLA0A04015g or KLLA0D03476g or KLLA0F21692g or NEO1_KLULA_ALA2_KLLA0C08393g or SPF1_KLULA_KLLA0E22265g or YPK9_KLULA_KLLA0B08217g.
- C00370 Sterol [extracellular] ⇌ C00370 Sterol [cytoplasmic]. T03183 C7 (1.0Sterol(EXTR)<=>1.0Sterol(CYTO)), encoded by KLLA0D18601g.
- C00370 Sterol [extracellular] + C00002 ATP [cytoplasmic] + C00001 H2O [cytoplasmic] → C00370 Sterol [cytoplasmic] + C00009 Orthophosphate [cytoplasmic] + C00008 ADP [cytoplasmic]. T02674 C7 (1.0Sterol(EXTR)+1.0ATP(CYTO)+1.0H2O(CYTO)=>1.0Sterol(CYTO)+1.0Orthophosphate(CYTO)+1.0ADP(CYTO)), encoded by KLLA0D03476g or KLLA0F21692g.
- C01035 4-Guanidinobutanoate [cytoplasmic] + C00002 ATP [cytoplasmic] + C00001 H2O [cytoplasmic] → C01035 4-Guanidinobutanoate [extracellular] + C00009 Orthophosphate [cytoplasmic] + C00008 ADP [cytoplasmic]. T02790 2578 0 0 0 0 C7 (1.04-Guanidinobutanoate(CYTO)+1.0ATP(CYTO)+1.0H2O(CYTO)=>1.04-Guanidinobutanoate(EXTR)+1.0Orthophosphate(CYTO)+1.0ADP(CYTO)), encoded by DNF3_KLULA_DRS2_KLLA0E01651g or DRS2_KLULA_KLLA0A04015g or NEO1_KLULA_ALA2_KLLA0C08393g or SPF1_KLULA_KLLA0E22265g or YPK9_KLULA_KLLA0B08217g.
- C00110_Dolichyl phosphate_C20H37O4P(C5H8)n [cytoplasmic] + C00002 ATP [cytoplasmic] + C00001 H2O [cytoplasmic] → C00110_Dolichyl phosphate_C20H37O4P(C5H8)n [extracellular] + C00009 Orthophosphate [cytoplasmic] + C00008 ADP [cytoplasmic]. T02790 1797 0 0 0 0 C7 (1.0Dolichylphosphate(CYTO)+1.0ATP(CYTO)+1.0H2O(CYTO)=>1.0Dolichylphosphate(EXTR)+1.0Orthophosphate(CYTO)+1.0ADP(CYTO)), encoded by DNF3_KLULA_DRS2_KLLA0E01651g or DRS2_KLULA_KLLA0A04015g or NEO1_KLULA_ALA2_KLLA0C08393g or SPF1_KLULA_KLLA0E22265g or YPK9_KLULA_KLLA0B08217g.
- C01180_4-Methylthio-2-oxobutanoic acid_C5H8O3S [cytoplasmic] + C00002 ATP [cytoplasmic] + C00001 H2O [cytoplasmic] → C01180_4-Methylthio-2-oxobutanoic acid_C5H8O3S [extracellular] + C00009 Orthophosphate [cytoplasmic] + C00008 ADP [cytoplasmic]. T02790 1826 0 0 0 0 C7 (1.04-Methylthio-2-oxobutanoicacid(CYTO)+1.0ATP(CYTO)+1.0H2O(CYTO)=>1.04-Methylthio-2-oxobutanoicacid(EXTR)+1.0Orthophosphate(CYTO)+1.0ADP(CYTO)), encoded by DNF3_KLULA_DRS2_KLLA0E01651g or DRS2_KLULA_KLLA0A04015g or NEO1_KLULA_ALA2_KLLA0C08393g or SPF1_KLULA_KLLA0E22265g or YPK9_KLULA_KLLA0B08217g.
- C01180_4-Methylthio-2-oxobutanoic acid_C5H8O3S [cytoplasmic] ⇌ C01180_4-Methylthio-2-oxobutanoic acid_C5H8O3S [extracellular]. T00016 2071 C9 (1.04-Methylthio-2-oxobutanoicacid(CYTO)<=>1.04-Methylthio-2-oxobutanoicacid(EXTR)), encoded by GRP78_KLLA0D09559g or KLLA0E15423g.
- C00109 2-Oxobutanoate [cytoplasmic] + C00002 ATP [cytoplasmic] + C00001 H2O [cytoplasmic] → C00109 2-Oxobutanoate [extracellular] + C00009 Orthophosphate [cytoplasmic] + C00008 ADP [cytoplasmic]. T02790 1827 0 0 0 0 C7 (1.02-Oxobutanoate(CYTO)+1.0ATP(CYTO)+1.0H2O(CYTO)=>1.02-Oxobutanoate(EXTR)+1.0Orthophosphate(CYTO)+1.0ADP(CYTO)), encoded by DNF3_KLULA_DRS2_KLLA0E01651g or DRS2_KLULA_KLLA0A04015g or NEO1_KLULA_ALA2_KLLA0C08393g or SPF1_KLULA_KLLA0E22265g or YPK9_KLULA_KLLA0B08217g.
- C00109 2-Oxobutanoate [cytoplasmic] ⇌ C00109 2-Oxobutanoate [extracellular]. T00016 2080 C9 (1.02-Oxobutanoate(CYTO)<=>1.02-Oxobutanoate(EXTR)), encoded by GRP78_KLLA0D09559g or KLLA0E15423g.
- C02737 Phosphatidylserine [cytoplasmic] + C00002 ATP [cytoplasmic] + C00001 H2O [cytoplasmic] → C02737 Phosphatidylserine [extracellular] + C00009 Orthophosphate [cytoplasmic] + C00008 ADP [cytoplasmic]. T02790 2491 0 0 0 0 C7 (1.0Phosphatidylserine(CYTO)+1.0ATP(CYTO)+1.0H2O(CYTO)=>1.0Phosphatidylserine(EXTR)+1.0Orthophosphate(CYTO)+1.0ADP(CYTO)), encoded by DNF3_KLULA_DRS2_KLLA0E01651g or DRS2_KLULA_KLLA0A04015g or NEO1_KLULA_ALA2_KLLA0C08393g or SPF1_KLULA_KLLA0E22265g or YPK9_KLULA_KLLA0B08217g.
- C02737 Phosphatidylserine [extracellular] + C00002 ATP [cytoplasmic] + C00001 H2O [cytoplasmic] → C02737 Phosphatidylserine [cytoplasmic] + C00009 Orthophosphate [cytoplasmic] + C00008 ADP [cytoplasmic]. T02995 C7 (1.0Phosphatidylserine(EXTR)+1.0ATP(CYTO)+1.0H2O(CYTO)=>1.0Phosphatidylserine(CYTO)+1.0Orthophosphate(CYTO)+1.0ADP(CYTO)), encoded by DNF1_KLULA_DNF2_KLLA0C17644g or DNF3_KLULA_DRS2_KLLA0E01651g or DRS2_KLULA_KLLA0A04015g or NEO1_KLULA_ALA2_KLLA0C08393g.
- C02737 Phosphatidylserine [cytoplasmic] ⇌ C02737 Phosphatidylserine [mitochondrial]. T Phosphatidylserine (1.0Phosphatidylserine(CYTO)<=>1.0Phosphatidylserine(MITO)), no gene assigned.
- C01246_Dolichyl beta-D-glucosyl phosphate_C26H47O9P(C5H8)n [cytoplasmic] + C00002 ATP [cytoplasmic] + C00001 H2O [cytoplasmic] → C01246_Dolichyl beta-D-glucosyl phosphate_C26H47O9P(C5H8)n [extracellular] + C00009 Orthophosphate [cytoplasmic] + C00008 ADP [cytoplasmic]. T02790 1863 0 0 0 0 C7 (1.0Dolichylbeta-D-glucosylphosphate(CYTO)+1.0ATP(CYTO)+1.0H2O(CYTO)=>1.0Dolichylbeta-D-glucosylphosphate(EXTR)+1.0Orthophosphate(CYTO)+1.0ADP(CYTO)), encoded by DNF3_KLULA_DRS2_KLLA0E01651g or DRS2_KLULA_KLLA0A04015g or NEO1_KLULA_ALA2_KLLA0C08393g or SPF1_KLULA_KLLA0E22265g or YPK9_KLULA_KLLA0B08217g.
- C01194 1-Phosphatidyl-D-myo-inositol [cytoplasmic] + C00002 ATP [cytoplasmic] + C00001 H2O [cytoplasmic] → C01194 1-Phosphatidyl-D-myo-inositol [extracellular] + C00009 Orthophosphate [cytoplasmic] + C00008 ADP [cytoplasmic]. T02790 1892 0 0 0 0 C7 (1.01-Phosphatidyl-D-myo-inositol(CYTO)+1.0ATP(CYTO)+1.0H2O(CYTO)=>1.01-Phosphatidyl-D-myo-inositol(EXTR)+1.0Orthophosphate(CYTO)+1.0ADP(CYTO)), encoded by DNF3_KLULA_DRS2_KLLA0E01651g or DRS2_KLULA_KLLA0A04015g or NEO1_KLULA_ALA2_KLLA0C08393g or SPF1_KLULA_KLLA0E22265g or YPK9_KLULA_KLLA0B08217g.
- C00002 ATP [cytoplasmic] + C00001 H2O [cytoplasmic] + C02538_Estrone 3-sulfate_C18H22O5S [cytoplasmic] → C00009 Orthophosphate [cytoplasmic] + C00008 ADP [cytoplasmic] + C02538_Estrone 3-sulfate_C18H22O5S [extracellular]. T02790 3069 0 0 0 0 C7 (1.0ATP(CYTO)+1.0H2O(CYTO)+1.0Estrone3-sulfate(CYTO)=>1.0Orthophosphate(CYTO)+1.0ADP(CYTO)+1.0Estrone3-sulfate(EXTR)), encoded by DNF3_KLULA_DRS2_KLLA0E01651g or DRS2_KLULA_KLLA0A04015g or NEO1_KLULA_ALA2_KLLA0C08393g or SPF1_KLULA_KLLA0E22265g or YPK9_KLULA_KLLA0B08217g.
- C01958_Steryl ester_C18H27O2R [cytoplasmic] + C00002 ATP [cytoplasmic] + C00001 H2O [cytoplasmic] → C01958_Steryl ester_C18H27O2R [extracellular] + C00009 Orthophosphate [cytoplasmic] + C00008 ADP [cytoplasmic]. T02790 3036 0 0 0 0 C7 (1.0Sterylester(CYTO)+1.0ATP(CYTO)+1.0H2O(CYTO)=>1.0Sterylester(EXTR)+1.0Orthophosphate(CYTO)+1.0ADP(CYTO)), encoded by DNF3_KLULA_DRS2_KLLA0E01651g or DRS2_KLULA_KLLA0A04015g or NEO1_KLULA_ALA2_KLLA0C08393g or SPF1_KLULA_KLLA0E22265g or YPK9_KLULA_KLLA0B08217g.
- C05715 gamma-Amino-gamma-cyanobutanoate [cytoplasmic] + C00002 ATP [cytoplasmic] + C00001 H2O [cytoplasmic] → C05715 gamma-Amino-gamma-cyanobutanoate [extracellular] + C00009 Orthophosphate [cytoplasmic] + C00008 ADP [cytoplasmic]. T02790 3080 0 0 0 0 C7 (1.0gamma-Amino-gamma-cyanobutanoate(CYTO)+1.0ATP(CYTO)+1.0H2O(CYTO)=>1.0gamma-Amino-gamma-cyanobutanoate(EXTR)+1.0Orthophosphate(CYTO)+1.0ADP(CYTO)), encoded by DNF3_KLULA_DRS2_KLLA0E01651g or DRS2_KLULA_KLLA0A04015g or NEO1_KLULA_ALA2_KLLA0C08393g or SPF1_KLULA_KLLA0E22265g or YPK9_KLULA_KLLA0B08217g.
- C00900 2-Acetolactate [cytoplasmic] + C00002 ATP [cytoplasmic] + C00001 H2O [cytoplasmic] → C00900 2-Acetolactate [extracellular] + C00009 Orthophosphate [cytoplasmic] + C00008 ADP [cytoplasmic]. T02790 3075 0 0 0 0 C7 (1.02-Acetolactate(CYTO)+1.0ATP(CYTO)+1.0H2O(CYTO)=>1.02-Acetolactate(EXTR)+1.0Orthophosphate(CYTO)+1.0ADP(CYTO)), encoded by DNF3_KLULA_DRS2_KLLA0E01651g or DRS2_KLULA_KLLA0A04015g or NEO1_KLULA_ALA2_KLLA0C08393g or SPF1_KLULA_KLLA0E22265g or YPK9_KLULA_KLLA0B08217g.
- C02530_Cholesterol ester_C28H45O2R [cytoplasmic] + C00002 ATP [cytoplasmic] + C00001 H2O [cytoplasmic] → C02530_Cholesterol ester_C28H45O2R [extracellular] + C00009 Orthophosphate [cytoplasmic] + C00008 ADP [cytoplasmic]. T02790 3144 0 0 0 0 C7 (1.0Cholesterolester(CYTO)+1.0ATP(CYTO)+1.0H2O(CYTO)=>1.0Cholesterolester(EXTR)+1.0Orthophosphate(CYTO)+1.0ADP(CYTO)), encoded by DNF3_KLULA_DRS2_KLLA0E01651g or DRS2_KLULA_KLLA0A04015g or NEO1_KLULA_ALA2_KLLA0C08393g or SPF1_KLULA_KLLA0E22265g or YPK9_KLULA_KLLA0B08217g.
- C00002 ATP [cytoplasmic] + C00001 H2O [cytoplasmic] + C01259 3-Hydroxy-N6,N6,N6-trimethyl-L-lysine [cytoplasmic] → C00009 Orthophosphate [cytoplasmic] + C00008 ADP [cytoplasmic] + C01259 3-Hydroxy-N6,N6,N6-trimethyl-L-lysine [extracellular]. T02577 116 0 0 0 0 C7 (1.0ATP(CYTO)+1.0H2O(CYTO)+1.03-Hydroxy-N6,N6,N6-trimethyl-L-lysine(CYTO)=>1.0Orthophosphate(CYTO)+1.0ADP(CYTO)+1.03-Hydroxy-N6,N6,N6-trimethyl-L-lysine(EXTR)), encoded by SPF1_KLULA_KLLA0E22265g or YPK9_KLULA_KLLA0B08217g.
- C00487 Carnitine [cytoplasmic] + C00002 ATP [cytoplasmic] + C00001 H2O [cytoplasmic] → C00487 Carnitine [extracellular] + C00009 Orthophosphate [cytoplasmic] + C00008 ADP [cytoplasmic]. T02577 559 0 0 0 0 C7 (1.0Carnitine(CYTO)+1.0ATP(CYTO)+1.0H2O(CYTO)=>1.0Carnitine(EXTR)+1.0Orthophosphate(CYTO)+1.0ADP(CYTO)), encoded by SPF1_KLULA_KLLA0E22265g or YPK9_KLULA_KLLA0B08217g.
- C00487 Carnitine [cytoplasmic] ⇌ C00487 Carnitine [extracellular]. T00016 1884 C9 (1.0Carnitine(CYTO)<=>1.0Carnitine(EXTR)), encoded by GRP78_KLLA0D09559g or KLLA0E24157g.
- C00588_Choline phosphate_C5H15NO4P [cytoplasmic] + C00002 ATP [cytoplasmic] + C00001 H2O [cytoplasmic] → C00588_Choline phosphate_C5H15NO4P [extracellular] + C00009 Orthophosphate [cytoplasmic] + C00008 ADP [cytoplasmic]. T02577 484 0 0 0 0 C7 (1.0Cholinephosphate(CYTO)+1.0ATP(CYTO)+1.0H2O(CYTO)=>1.0Cholinephosphate(EXTR)+1.0Orthophosphate(CYTO)+1.0ADP(CYTO)), encoded by SPF1_KLULA_KLLA0E22265g or YPK9_KLULA_KLLA0B08217g.
- C00307 CDP-choline [cytoplasmic] + C00002 ATP [cytoplasmic] + C00001 H2O [cytoplasmic] → C00307 CDP-choline [extracellular] + C00009 Orthophosphate [cytoplasmic] + C00008 ADP [cytoplasmic]. T02577 472 0 0 0 0 C7 (1.0CDP-choline(CYTO)+1.0ATP(CYTO)+1.0H2O(CYTO)=>1.0CDP-choline(EXTR)+1.0Orthophosphate(CYTO)+1.0ADP(CYTO)), encoded by SPF1_KLULA_KLLA0E22265g or YPK9_KLULA_KLLA0B08217g.

Subsystem: Transporters pathway